Ortholog: C-type lectin domain family 4 member D
KEGG ortholog K10058
Symbol: CLEC4D, MCL, CD368

## Pathways
C-type lectin receptor signaling pathway (map04625)

## Functional classification
KEGG Orthology (KO) > Brite Hierarchies > Protein families: signaling and cellular processes > Pattern recognition receptors
KEGG Orthology (KO) > Brite Hierarchies > Protein families: signaling and cellular processes > CD molecules
KEGG Orthology (KO) > Brite Hierarchies > Protein families: signaling and cellular processes > Lectins
Pattern recognition receptors > Membrane-bound pattern recognition receptors > C-type lectin receptors
CD molecules > Proteins
Lectins > C-Type lectins > Group 2: Type II membrane receptors (Asialoglycprotien and DC receptors) > Macrophage receptos

## Genes in model organisms
Homo sapiens (human): CLEC4D
Mus musculus (house mouse): Clec4d
Rattus norvegicus (rat): Clec4d

## References
Arce I et al. The human C-type lectin CLECSF8 is a novel monocyte/macrophage endocytic receptor. Eur J Immunol 34:210-20 (2004) doi:10.1002/eji.200324230
